cell division control protein 7
KEGG ortholog K02214
Symbol: CDC7
EC: 2.7.11.1

[Pathways]
Cell cycle (map04110)
Cell cycle - yeast (map04111)
Meiosis - yeast (map04113)

[Functional classification]
KEGG Orthology (KO) > Brite Hierarchies > Protein families: metabolism > Protein kinases
KEGG Orthology (KO) > Brite Hierarchies > Protein families: genetic information processing > DNA replication proteins
Enzymes > 2. Transferases > 2.7  Transferring phosphorus-containing groups > 2.7.11  Protein-serine/threonine kinases > 2.7.11.1  non-specific serine/threonine protein kinase
Protein kinases > Serine/threonine kinases: Other > CDC7 family
DNA replication proteins > Eukaryotic type > DNA Replication Initiation Factors > DDK (Dbf-4 dependent kinase)

[Genes in model organisms]
Homo sapiens (human): CDC7
Mus musculus (house mouse): Cdc7
Drosophila melanogaster (fruit fly): Cdc7, CG5790
Caenorhabditis elegans (nematode): cdc-7
Saccharomyces cerevisiae (budding yeast): CDC7
Arabidopsis thaliana (thale cress): AT4G16970
Rattus norvegicus (rat): Cdc7
Danio rerio (zebrafish): cdc7
Schizosaccharomyces pombe (fission yeast): spo4, hsk1
Oryza sativa japonica (Japanese rice): 4349401

[Cross-references]
COG: COG0515

[References]
Chuang LC et al. Phosphorylation of Mcm2 by Cdc7 promotes pre-replication complex assembly during cell-cycle re-entry. Mol Cell 35:206-16 (2009) doi:10.1016/j.molcel.2009.06.014
